MNXR206815: reaction in the MetaNetX namespace

Reaction: R group 1 Coenzyme A + R group 2 Coenzyme A = 2 R total 3 Coenzyme A
Not balanced or not checked.
Compounds:
- R group 1 Coenzyme A (MNXM1563864; vmhM:R1coa_hs), C22H31N7O17P3S*, charge -4, SMILES [*]C(=O)SCCNC(=O)CCNC(=O)[C@H](O)C(C)(C)COP(=O)([O-])OP(=O)([O-])OC[C@H]1O[C@@H](N2C=NC3=C(N)N=CN=C32)[C@H](O)[C@@H]1OP(=O)([O-])[O-]
- R group 2 Coenzyme A (MNXM1563865; vmhM:R2coa_hs), C22H31N7O17P3S*, charge -4, SMILES [*]C(=O)SCCNC(=O)CCNC(=O)[C@H](O)C(C)(C)COP(=O)([O-])OP(=O)([O-])OC[C@H]1O[C@@H](N2C=NC3=C(N)N=CN=C32)[C@H](O)[C@@H]1OP(=O)([O-])[O-]
- R total 3 Coenzyme A (MNXM1563870; vmhM:Rtotal3coa), C22H31N7O17P3S*, charge -4, SMILES [*]C(=O)SCCNC(=O)CCNC(=O)[C@H](O)C(C)(C)COP(=O)([O-])OP(=O)([O-])OC[C@H]1O[C@@H](N2C=NC3=C(N)N=CN=C32)[C@H](O)[C@@H]1OP(=O)([O-])[O-]

The same reaction in each source database:
- VMH RTOT_3: R group 1 Coenzyme A + R group 2 Coenzyme A => 2 R total 3 Coenzyme A
